# DNA replication termination
KEGG network element N01473, Homo sapiens
Type: Reference

Definition:
CMG+PIF1 -> CMG+CRL2-LRR1 -> CMG == MCM7+Ub -> MCM7+VCP+UFD1+NPL4

Steps:
Step 1: CMG+PIF1 (CDC45+MCM2+MCM3+MCM4+MCM5+MCM6+MCM7+GINS1+GINS2+GINS3+GINS4+PIF1) leads to CMG+CRL2-LRR1 (CDC45+MCM2+MCM3+MCM4+MCM5+MCM6+MCM7+GINS1+GINS2+GINS3+GINS4+CUL2+RBX1+ELOB+ELOC+LRR1).
Step 2: CMG+CRL2-LRR1 leads to CMG (CDC45+MCM2+MCM3+MCM4+MCM5+MCM6+MCM7+GINS1+GINS2+GINS3+GINS4).
Step 3: CMG forms a complex with MCM7+Ub (MCM7+UBB).
Step 4: MCM7+Ub leads to MCM7+VCP+UFD1+NPL4 (MCM7+VCP+UFD1+NPLOC4).

Genes:
* CDC45; cell division cycle 45 (GeneID 8318)
* MCM2; minichromosome maintenance complex component 2 (GeneID 4171)
* MCM3; minichromosome maintenance complex component 3 (GeneID 4172)
* MCM4; minichromosome maintenance complex component 4 (GeneID 4173)
* MCM5; minichromosome maintenance complex component 5 (GeneID 4174)
* MCM6; minichromosome maintenance complex component 6 (GeneID 4175)
* MCM7; minichromosome maintenance complex component 7 (GeneID 4176)
* GINS1; GINS complex subunit 1 (GeneID 9837)
* GINS2; GINS complex subunit 2 (GeneID 51659)
* GINS3; GINS complex subunit 3 (GeneID 64785)
* GINS4; GINS complex subunit 4 (GeneID 84296)
* PIF1; PIF1 5'-to-3' DNA helicase (GeneID 80119)
* CUL2; cullin 2 (GeneID 8453)
* RBX1; ring-box 1 (GeneID 9978)
* ELOB; elongin B (GeneID 6923)
* ELOC; elongin C (GeneID 6921)
* LRR1; leucine rich repeat protein 1 (GeneID 122769)
* UBB; ubiquitin B (GeneID 7314)
* VCP; valosin containing protein (GeneID 7415)
* UFD1; ubiquitin recognition factor in ER associated degradation 1 (GeneID 7353)
* NPLOC4; NPL4 homolog, ubiquitin recognition factor (GeneID 55666)

Network maps:
* DNA replication (nt06509)

References:
* Moreno SP and Gambus A. Mechanisms of eukaryotic replisome disassembly. Biochem Soc Trans 48:823-836 (2020) doi:10.1042/BST20190363
* Villa F et al. CUL2(LRR1) , TRAIP and p97 control CMG helicase disassembly in the mammalian cell cycle. EMBO Rep 22:e52164 (2021) doi:10.15252/embr.202052164
* Le TT et al. Reconstitution of human CMG helicase ubiquitylation by CUL2LRR1 and multiple E2 enzymes. Biochem J 478:2825-2842 (2021) doi:10.1042/BCJ20210315
